LINC01138 (Homo sapiens): relations recorded in Comparative Toxicogenomics Database
Gene-to-gene relations here were derived automatically, often by joining two papers through a shared chemical. They need not mean that one gene acts on the other.

LINC01138 has its expression controlled by NOG [PMID 27188386].
LINC01138 is affected by aflatoxin B1 [PMID 27153756]; dorsomorphin [PMID 27188386]; mercury dibromide [PMID 27188386]; p-chloromercuribenzoic acid [PMID 27188386]; paracetamol [PMID 26690555]; sodium arsenite [PMID 34032870]; valproic acid [PMID 27188386, 29154799].